# PDZ domain-containing protein 3
KEGG ortholog K24059
Symbol: PDZD3

## Functional classification
- KEGG Orthology (KO) > Brite Hierarchies > Protein families: signaling and cellular processes > Domain-containing proteins not elsewhere classified
- Domain-containing proteins not elsewhere classified > PDZ domain-containing proteins > Other PDZ domain-containing proteins

## Genes in model organisms
- Homo sapiens (human): NHERF4
- Mus musculus (house mouse): Nherf4
- Rattus norvegicus (rat): Nherf4
- Danio rerio (zebrafish): nherf4a, nherf4b

## References
- Scott RO et al. A novel PDZ protein regulates the activity of guanylyl cyclase C, the heat-stable enterotoxin receptor. J Biol Chem 277:22934-41 (2002) doi:10.1074/jbc.M202434200
